Transferred to 2.7.11.29
EC 2.7.1.131
Class: Transferases > Transferring phosphorus-containing groups > Phosphotransferases with an alcohol group as acceptor

## Comment
* Transferred entry: [low-density-lipoprotein] kinase. Now EC 2.7.11.29, low-density-lipoprotein receptor kinase

## History
* EC 2.7.1.131 created 1990, deleted 2005
